Pyruvaldehyde (part 2 of 2)
Homo sapiens, Comparative Toxicogenomics Database, MeSH D011765

- [Pyruvaldehyde affects cellular metabolic process] which results in decreased abundance of NAD, in Neural Stem Cells, Cell Line, Tumor (PMID 35985417)
- [Pyruvaldehyde affects cellular metabolic process] which results in decreased abundance of Phenylalanine, in Neural Stem Cells, Cell Line, Tumor (PMID 35985417)
- [Pyruvaldehyde affects cellular metabolic process] which results in decreased abundance of Proline, in Neural Stem Cells, Cell Line, Tumor (PMID 35985417)
- [Pyruvaldehyde affects cellular metabolic process] which results in decreased abundance of Putrescine, in Neural Stem Cells, Cell Line, Tumor (PMID 35985417)
- [Pyruvaldehyde affects cellular metabolic process] which results in decreased abundance of Threonine, in Neural Stem Cells, Cell Line, Tumor (PMID 35985417)
- [Pyruvaldehyde affects cellular metabolic process] which results in increased abundance of Glucose, in Neural Stem Cells, Cell Line, Tumor (PMID 35985417)
- [Pyruvaldehyde affects cellular metabolic process] which results in increased abundance of Glycerylphosphorylcholine, in Neural Stem Cells, Cell Line, Tumor (PMID 35985417)
- [Pyruvaldehyde affects cellular metabolic process] which results in increased abundance of Pantothenic Acid, in Neural Stem Cells, Cell Line, Tumor (PMID 35985417)
- [Pyruvaldehyde affects cellular metabolic process] which results in increased abundance of Phosphorylcholine, in Neural Stem Cells, Cell Line, Tumor (PMID 35985417)
- [Pyruvaldehyde co-treated with Liraglutide] affects cellular metabolic process, in Neural Stem Cells, Cell Line, Tumor (PMID 35985417)
- [[Pyruvaldehyde co-treated with Liraglutide] affects cellular metabolic process] which results in decreased abundance of Ethanolamine, in Neural Stem Cells, Cell Line, Tumor (PMID 35985417)
- [[Pyruvaldehyde co-treated with Liraglutide] affects cellular metabolic process] which results in increased abundance of Adenine Nucleotides, in Neural Stem Cells, Cell Line, Tumor (PMID 35985417)
- [[Pyruvaldehyde co-treated with Liraglutide] affects cellular metabolic process] which results in increased abundance of Glutamine, in Neural Stem Cells, Cell Line, Tumor (PMID 35985417)
- [[Pyruvaldehyde co-treated with Liraglutide] affects cellular metabolic process] which results in increased abundance of Serine, in Neural Stem Cells, Cell Line, Tumor (PMID 35985417)
- [[Pyruvaldehyde co-treated with Liraglutide] affects cellular metabolic process] which results in increased abundance of Taurine, in Neural Stem Cells, Cell Line, Tumor (PMID 35985417)
- Pyruvaldehyde results in decreased cellular metabolic process, in Human Umbilical Vein Endothelial Cells (PMID 33930484)
- Pyruvaldehyde results in decreased cellular metabolic process, in Mesenchymal Stem Cells, Neurons, Cells, Cultured (PMID 37431083)
- Deferoxamine inhibits the reaction [myricetin inhibits the reaction [[Formaldehyde results in decreased cellular respiration] which results in increased abundance of Pyruvaldehyde]], in A549 Cells, Mitochondria (PMID 36116563)
- Deferoxamine inhibits the reaction [myricetin inhibits the reaction [[Formaldehyde results in decreased cellular respiration] which results in increased abundance of Pyruvaldehyde]], in Ovary, Cell Line, Tumor, Mitochondria (PMID 36116563)
- [Formaldehyde results in decreased cellular respiration] which results in increased abundance of Pyruvaldehyde, in A549 Cells, Mitochondria (PMID 36116563)
- [Formaldehyde results in decreased cellular respiration] which results in increased abundance of Pyruvaldehyde, in Ovary, Cell Line, Tumor, Mitochondria (PMID 36116563)
- myricetin inhibits the reaction [[Formaldehyde results in decreased cellular respiration] which results in increased abundance of Pyruvaldehyde], in A549 Cells, Mitochondria (PMID 36116563)
- myricetin inhibits the reaction [[Formaldehyde results in decreased cellular respiration] which results in increased abundance of Pyruvaldehyde], in Ovary, Cell Line, Tumor, Mitochondria (PMID 36116563)
- naringenin inhibits the reaction [Pyruvaldehyde results in increased cellular response to DNA damage stimulus], in Neurons, Cell Line, Tumor (PMID 31254498)
- NFE2L2 protein affects the reaction [naringenin inhibits the reaction [Pyruvaldehyde results in increased cellular response to DNA damage stimulus]], in Neurons, Cell Line, Tumor (PMID 31254498)
- Pyruvaldehyde results in increased cellular response to DNA damage stimulus, in Neurons, Cell Line, Tumor (PMID 31254498)
- Pyruvaldehyde results in increased chromatin remodeling, in Mesenchymal Stem Cells, Neurons, Cells, Cultured (PMID 37431083)
- Pyruvaldehyde results in increased cysteine-type endopeptidase activity, in Mesenchymal Stem Cells, Neurons, Cells, Cultured (PMID 37431083)
- Acetylcysteine inhibits the reaction [Pyruvaldehyde results in increased detection of oxidative stress], in Hep G2 Cells (PMID 22917016)
- Pyruvaldehyde results in increased detection of oxidative stress, in Hep G2 Cells (PMID 22917016)
- Resveratrol inhibits the reaction [Pyruvaldehyde results in increased detection of oxidative stress], in Hep G2 Cells (PMID 22917016)
- Rosiglitazone inhibits the reaction [Pyruvaldehyde results in increased detection of oxidative stress], in Hep G2 Cells (PMID 22917016)
- Pyruvaldehyde results in increased DNA metabolic process, in Neural Stem Cells, Cell Line, Tumor (PMID 25933243)
- [Pyruvaldehyde results in increased DNA metabolic process] which results in increased abundance of 8-Hydroxy-2'-Deoxyguanosine, in Neural Stem Cells, Cell Line, Tumor (PMID 25933243)
- sulforaphane inhibits the reaction [Pyruvaldehyde results in increased DNA metabolic process], in Neural Stem Cells, Cell Line, Tumor (PMID 25933243)
- sulforaphane inhibits the reaction [[Pyruvaldehyde results in increased DNA metabolic process] which results in increased abundance of 8-Hydroxy-2'-Deoxyguanosine], in Neural Stem Cells, Cell Line, Tumor (PMID 25933243)
- Pyruvaldehyde results in decreased glutathione biosynthetic process, in Bone Marrow, Cell Line, Tumor (PMID 26577515)
- salvin inhibits the reaction [Pyruvaldehyde results in decreased glutathione biosynthetic process], in Bone Marrow, Cell Line, Tumor (PMID 26577515)
- Colchicine inhibits the reaction [[[Pyruvaldehyde co-treated with ALB protein] affects glutathione metabolic process] which results in decreased abundance of Glutathione], in Myocytes, Cardiac, Cell Line, Transformed (PMID 38372178)
- FPS-ZM1 inhibits the reaction [[[Pyruvaldehyde co-treated with ALB protein] affects glutathione metabolic process] which results in decreased abundance of Glutathione], in Myocytes, Cardiac, Cell Line, Transformed (PMID 38372178)
- pimagedine inhibits the reaction [[Pyruvaldehyde affects glutathione metabolic process] which results in decreased abundance of Glutathione], in Human Umbilical Vein Endothelial Cells (PMID 33930484)
- pterostilbene inhibits the reaction [[Pyruvaldehyde affects glutathione metabolic process] which results in decreased abundance of Glutathione], in Human Umbilical Vein Endothelial Cells (PMID 33930484)
- Pyruvaldehyde affects glutathione metabolic process, in Neural Stem Cells, Cell Line, Tumor (PMID 25933243)
- Pyruvaldehyde affects glutathione metabolic process, in Human Umbilical Vein Endothelial Cells (PMID 33930484)
- [Pyruvaldehyde affects glutathione metabolic process] which results in decreased abundance of Glutathione, in Neural Stem Cells, Cell Line, Tumor (PMID 25933243)
- [Pyruvaldehyde affects glutathione metabolic process] which results in decreased abundance of Glutathione, in Human Umbilical Vein Endothelial Cells (PMID 33930484)
- [Pyruvaldehyde co-treated with ALB protein] affects glutathione metabolic process, in Myocytes, Cardiac, Cell Line, Transformed (PMID 38372178)
- [[Pyruvaldehyde co-treated with ALB protein] affects glutathione metabolic process] which results in decreased abundance of Glutathione, in Myocytes, Cardiac, Cell Line, Transformed (PMID 38372178)
- sulforaphane inhibits the reaction [Pyruvaldehyde affects glutathione metabolic process], in Neural Stem Cells, Cell Line, Tumor (PMID 25933243)
- sulforaphane inhibits the reaction [[Pyruvaldehyde affects glutathione metabolic process] which results in decreased abundance of Glutathione], in Neural Stem Cells, Cell Line, Tumor (PMID 25933243)
- naringenin inhibits the reaction [Pyruvaldehyde results in increased hydrogen peroxide biosynthetic process], in Neurons, Cell Line, Tumor (PMID 31254498)
- Pyruvaldehyde results in increased hydrogen peroxide biosynthetic process, in Neurons, Cell Line, Tumor (PMID 31254498)
- salvin inhibits the reaction [Pyruvaldehyde results in increased hydrogen peroxide biosynthetic process], in Bone Marrow, Cell Line, Tumor (PMID 26577515)
- Pyruvaldehyde results in decreased intermediate filament cytoskeleton organization, in Kidney Tubules, Proximal, Epithelial Cells, Cell Line (PMID 28760545)
- naringenin inhibits the reaction [Pyruvaldehyde results in increased lipid catabolic process], in Neurons, Cell Line, Tumor, Mitochondrial Membranes (PMID 31254498)
- Pyruvaldehyde results in increased lipid catabolic process, in Bone Marrow, Cell Line, Tumor (PMID 26577515)
- Pyruvaldehyde results in increased lipid catabolic process, in Neurons, Cell Line, Tumor, Mitochondrial Membranes (PMID 31254498)
- salvin inhibits the reaction [Pyruvaldehyde results in increased lipid catabolic process], in Bone Marrow, Cell Line, Tumor (PMID 26577515)
- Liraglutide inhibits the reaction [Pyruvaldehyde results in increased lipid oxidation], in Neural Stem Cells, Cell Line, Tumor (PMID 35985417)
- Liraglutide inhibits the reaction [[Pyruvaldehyde results in increased lipid oxidation] which results in increased abundance of Malondialdehyde], in Neural Stem Cells, Cell Line, Tumor (PMID 35985417)
- Pyruvaldehyde results in increased lipid oxidation, in Neural Stem Cells, Cell Line, Tumor (PMID 35985417)
- [Pyruvaldehyde results in increased lipid oxidation] which results in increased abundance of Malondialdehyde, in Neural Stem Cells, Cell Line, Tumor (PMID 35985417)
- naringenin inhibits the reaction [Pyruvaldehyde results in decreased NADH dehydrogenase (ubiquinone) activity], in Neurons, Cell Line, Tumor, Mitochondria (PMID 31254498)
- Pyruvaldehyde results in decreased NADH dehydrogenase (ubiquinone) activity, in Neurons, Cell Line, Tumor, Mitochondria (PMID 31254498)
- Liraglutide inhibits the reaction [Pyruvaldehyde results in increased negative regulation of cell population proliferation], in Neural Stem Cells, Cell Line, Tumor (PMID 35985417)
- Pyruvaldehyde results in increased negative regulation of cell population proliferation, in Neural Stem Cells, Cell Line, Tumor (PMID 35985417)
- Liraglutide inhibits the reaction [Pyruvaldehyde results in increased negative regulation of superoxide dismutase activity], in Neural Stem Cells, Cell Line, Tumor (PMID 35985417)
- Pyruvaldehyde results in increased negative regulation of superoxide dismutase activity, in Neural Stem Cells, Cell Line, Tumor (PMID 35985417)
- naringenin inhibits the reaction [Pyruvaldehyde results in increased nitric oxide biosynthetic process], in Neurons, Cell Line, Tumor (PMID 31254498)
- Pyruvaldehyde results in increased nitric oxide biosynthetic process, in Bone Marrow, Cell Line, Tumor (PMID 26577515)
- Pyruvaldehyde results in increased nitric oxide biosynthetic process, in Neurons, Cell Line, Tumor (PMID 31254498)
- salvin inhibits the reaction [Pyruvaldehyde results in increased nitric oxide biosynthetic process], in Bone Marrow, Cell Line, Tumor (PMID 26577515)
- Colchicine inhibits the reaction [[[Pyruvaldehyde co-treated with ALB protein] affects nitric oxide metabolic process] which results in decreased abundance of Nitric Oxide], in Myocytes, Cardiac, Cell Line, Transformed (PMID 38372178)
- FPS-ZM1 inhibits the reaction [[[Pyruvaldehyde co-treated with ALB protein] affects nitric oxide metabolic process] which results in decreased abundance of Nitric Oxide], in Myocytes, Cardiac, Cell Line, Transformed (PMID 38372178)
- [Pyruvaldehyde co-treated with ALB protein] affects nitric oxide metabolic process, in Myocytes, Cardiac, Cell Line, Transformed (PMID 38372178)
- [[Pyruvaldehyde co-treated with ALB protein] affects nitric oxide metabolic process] which results in decreased abundance of Nitric Oxide, in Myocytes, Cardiac, Cell Line, Transformed (PMID 38372178)
- Liraglutide inhibits the reaction [Pyruvaldehyde results in increased positive regulation of apoptotic process], in Neural Stem Cells, Cell Line, Tumor (PMID 35985417)
- Pyruvaldehyde results in increased positive regulation of apoptotic process, in Neural Stem Cells, Cell Line, Tumor (PMID 35985417)
- 2-(2-amino-3-methoxyphenyl)-4H-1-benzopyran-4-one inhibits the reaction [Pyruvaldehyde results in increased positive regulation of cell death], in Neural Stem Cells, Cell Line, Tumor (PMID 25933243)
- AKR7A2 protein inhibits the reaction [Pyruvaldehyde results in increased positive regulation of cell death], in Hep G2 Cells (PMID 25451587)
- pyrazolanthrone inhibits the reaction [Pyruvaldehyde results in increased positive regulation of cell death], in Neural Stem Cells, Cell Line, Tumor (PMID 25933243)
- Pyruvaldehyde results in increased positive regulation of cell death, in Hep G2 Cells (PMID 25451587)
- Pyruvaldehyde results in increased positive regulation of cell death, in Neural Stem Cells, Cell Line, Tumor (PMID 25933243)
- Pyruvaldehyde results in increased positive regulation of cell death, in Kidney Tubules, Proximal, Epithelial Cells, Cell Line (PMID 28760545)
- SB 203580 inhibits the reaction [Pyruvaldehyde results in increased positive regulation of cell death], in Neural Stem Cells, Cell Line, Tumor (PMID 25933243)
- sulforaphane inhibits the reaction [Pyruvaldehyde results in increased positive regulation of cell death], in Neural Stem Cells, Cell Line, Tumor (PMID 25933243)
- Pyruvaldehyde results in increased positive regulation of epithelial to mesenchymal transition, in Kidney Tubules, Proximal, Epithelial Cells, Cell Line (PMID 28760545)
- Pyruvaldehyde results in decreased positive regulation of glucose import, in Neural Stem Cells, Cell Line, Tumor (PMID 25933243)
- sulforaphane inhibits the reaction [Pyruvaldehyde results in decreased positive regulation of glucose import], in Neural Stem Cells, Cell Line, Tumor (PMID 25933243)
- Pyruvaldehyde results in increased positive regulation of p38MAPK cascade, in Neural Stem Cells, Cell Line, Tumor (PMID 25933243)
- sulforaphane inhibits the reaction [Pyruvaldehyde results in increased positive regulation of p38MAPK cascade], in Neural Stem Cells, Cell Line, Tumor (PMID 25933243)
- Liraglutide inhibits the reaction [Pyruvaldehyde results in increased positive regulation of reactive oxygen species biosynthetic process], in Neural Stem Cells, Cell Line, Tumor, Cell Body (PMID 35985417)
- Liraglutide inhibits the reaction [Pyruvaldehyde results in increased positive regulation of reactive oxygen species biosynthetic process], in Neural Stem Cells, Cell Line, Tumor, Mitochondria (PMID 35985417)
- Pyruvaldehyde results in increased positive regulation of reactive oxygen species biosynthetic process, in Neural Stem Cells, Cell Line, Tumor (PMID 25933243)
- Pyruvaldehyde results in increased positive regulation of reactive oxygen species biosynthetic process, in Neural Stem Cells, Cell Line, Tumor, Cell Body (PMID 35985417)
- Pyruvaldehyde results in increased positive regulation of reactive oxygen species biosynthetic process, in Neural Stem Cells, Cell Line, Tumor, Mitochondria (PMID 35985417)
- sulforaphane inhibits the reaction [Pyruvaldehyde results in increased positive regulation of reactive oxygen species biosynthetic process], in Neural Stem Cells, Cell Line, Tumor (PMID 25933243)
- Colchicine inhibits the reaction [[Pyruvaldehyde results in increased glycation of ALB protein] which results in increased protein oxidation] (PMID 38372178)
- naringenin inhibits the reaction [Pyruvaldehyde results in increased protein oxidation], in Neurons, Cell Line, Tumor, Mitochondrial Membranes (PMID 31254498)
- [Pyruvaldehyde results in increased glycation of ALB protein] which results in increased protein oxidation (PMID 38372178)
- Pyruvaldehyde results in increased protein oxidation, in Bone Marrow, Cell Line, Tumor (PMID 26577515)
- Pyruvaldehyde results in increased protein oxidation, in Neurons, Cell Line, Tumor, Mitochondrial Membranes (PMID 31254498)
- salvin inhibits the reaction [Pyruvaldehyde results in increased protein oxidation], in Bone Marrow, Cell Line, Tumor (PMID 26577515)
- 7-hydroxycoumarin inhibits the reaction [Pyruvaldehyde results in increased reactive oxygen species biosynthetic process], in Hep G2 Cells (PMID 28263721)
- Acetylcysteine inhibits the reaction [Pyruvaldehyde results in increased reactive oxygen species biosynthetic process], in Hep G2 Cells (PMID 28263721)
- naringenin inhibits the reaction [Pyruvaldehyde results in increased reactive oxygen species biosynthetic process], in Neurons, Cell Line, Tumor (PMID 31254498)
- Pyruvaldehyde results in increased reactive oxygen species biosynthetic process, in Bone Marrow, Cell Line, Tumor (PMID 26577515)
- Pyruvaldehyde results in increased reactive oxygen species biosynthetic process, in Hep G2 Cells (PMID 28263721)
- Pyruvaldehyde results in increased reactive oxygen species biosynthetic process, in Neurons, Cell Line, Tumor (PMID 31254498)
- salvin inhibits the reaction [Pyruvaldehyde results in increased reactive oxygen species biosynthetic process], in Bone Marrow, Cell Line, Tumor (PMID 26577515)
- Colchicine inhibits the reaction [[[Pyruvaldehyde co-treated with ALB protein] affects reactive oxygen species metabolic process] which results in increased abundance of Reactive Oxygen Species], in Myocytes, Cardiac, Cell Line, Transformed (PMID 38372178)
- pimagedine inhibits the reaction [[Pyruvaldehyde affects reactive oxygen species metabolic process] which results in increased abundance of Reactive Oxygen Species], in Human Umbilical Vein Endothelial Cells, Intracellular Space (PMID 33930484)
- pterostilbene inhibits the reaction [[Pyruvaldehyde affects reactive oxygen species metabolic process] which results in increased abundance of Reactive Oxygen Species], in Human Umbilical Vein Endothelial Cells, Intracellular Space (PMID 33930484)
- Pyruvaldehyde affects reactive oxygen species metabolic process, in Human Umbilical Vein Endothelial Cells, Intracellular Space (PMID 33930484)
- Pyruvaldehyde affects reactive oxygen species metabolic process, in Mesenchymal Stem Cells, Neurons, Cells, Cultured, Intracellular Space (PMID 37431083)
- [Pyruvaldehyde affects reactive oxygen species metabolic process] which results in increased abundance of Reactive Oxygen Species, in Human Umbilical Vein Endothelial Cells, Intracellular Space (PMID 33930484)
- [Pyruvaldehyde affects reactive oxygen species metabolic process] which results in increased abundance of Reactive Oxygen Species, in Mesenchymal Stem Cells, Neurons, Cells, Cultured, Intracellular Space (PMID 37431083)
- [Pyruvaldehyde co-treated with ALB protein] affects reactive oxygen species metabolic process, in Myocytes, Cardiac, Cell Line, Transformed (PMID 38372178)
- [[Pyruvaldehyde co-treated with ALB protein] affects reactive oxygen species metabolic process] which results in increased abundance of Reactive Oxygen Species, in Myocytes, Cardiac, Cell Line, Transformed (PMID 38372178)
- Pyruvaldehyde affects regulation of cell size, in Leukocytes (PMID 30447388)
- Buthionine Sulfoximine inhibits the reaction [naringenin inhibits the reaction [Pyruvaldehyde affects regulation of mitochondrial membrane potential]], in Neurons, Cell Line, Tumor, Mitochondrial Membranes (PMID 31254498)
- naringenin inhibits the reaction [Pyruvaldehyde affects regulation of mitochondrial membrane potential], in Neurons, Cell Line, Tumor, Mitochondrial Membranes (PMID 31254498)
- NFE2L2 protein affects the reaction [naringenin inhibits the reaction [Pyruvaldehyde affects regulation of mitochondrial membrane potential]], in Neurons, Cell Line, Tumor, Mitochondrial Membranes (PMID 31254498)
- Pyruvaldehyde affects regulation of mitochondrial membrane potential, in Bone Marrow, Cell Line, Tumor (PMID 26577515)
- Pyruvaldehyde affects regulation of mitochondrial membrane potential, in Neurons, Cell Line, Tumor, Mitochondrial Membranes (PMID 31254498)
- salvin inhibits the reaction [Pyruvaldehyde affects regulation of mitochondrial membrane potential], in Bone Marrow, Cell Line, Tumor (PMID 26577515)
- naringenin inhibits the reaction [Pyruvaldehyde results in increased release of cytochrome c from mitochondria], in Neurons, Cell Line, Tumor, Cytosol (PMID 31254498)
- Pyruvaldehyde results in increased release of cytochrome c from mitochondria, in Bone Marrow, Cell Line, Tumor (PMID 26577515)
- Pyruvaldehyde results in increased release of cytochrome c from mitochondria, in Neurons, Cell Line, Tumor, Cytosol (PMID 31254498)
- salvin inhibits the reaction [Pyruvaldehyde results in increased release of cytochrome c from mitochondria], in Bone Marrow, Cell Line, Tumor (PMID 26577515)
- Pyruvaldehyde results in increased RNA catabolic process, in Leukocytes (PMID 30447388)
- naringenin inhibits the reaction [Pyruvaldehyde results in increased superoxide anion generation], in Neurons, Cell Line, Tumor, Mitochondria (PMID 31254498)
- Pyruvaldehyde results in increased superoxide anion generation, in Bone Marrow, Cell Line, Tumor (PMID 26577515)
- Pyruvaldehyde results in increased superoxide anion generation, in Neurons, Cell Line, Tumor, Mitochondria (PMID 31254498)
- salvin inhibits the reaction [Pyruvaldehyde results in increased superoxide anion generation], in Bone Marrow, Cell Line, Tumor (PMID 26577515)
- Colchicine inhibits the reaction [[Pyruvaldehyde co-treated with ALB protein] results in decreased superoxide dismutase activity], in Myocytes, Cardiac, Cell Line, Transformed (PMID 38372178)
- FPS-ZM1 inhibits the reaction [[Pyruvaldehyde co-treated with ALB protein] results in decreased superoxide dismutase activity], in Myocytes, Cardiac, Cell Line, Transformed (PMID 38372178)
- [Pyruvaldehyde co-treated with ALB protein] results in decreased superoxide dismutase activity, in Myocytes, Cardiac, Cell Line, Transformed (PMID 38372178)
- [[1-aminobenzotriazole results in decreased xenobiotic metabolic process] which results in decreased metabolism of Meloxicam] which results in decreased chemical synthesis of Pyruvaldehyde, in Sf9 Cells (PMID 33253783)
- [[Fomepizole results in decreased xenobiotic metabolic process] which results in decreased metabolism of Meloxicam] which results in decreased chemical synthesis of Pyruvaldehyde, in Sf9 Cells (PMID 33253783)
- [[Tranylcypromine results in decreased xenobiotic metabolic process] which results in decreased metabolism of Meloxicam] which results in decreased chemical synthesis of Pyruvaldehyde, in Sf9 Cells (PMID 33253783)
